Reaction: L-histidine + L-serine + L-tryptophan = Seryl-Tryptophanyl-Histidine + 2 H2O
Mass and charge balanced.
Compounds:
- L-histidine (MNXM1107769; chebi:57595), C6H9N3O2, charge 0, SMILES [NH3+][C@@H](CC1=CNC=N1)C(=O)[O-]
- L-serine (MNXM737787; chebi:33384), C3H7NO3, charge 0, SMILES [NH3+][C@@H](CO)C(=O)[O-]
- L-tryptophan (MNXM741553; chebi:57912), C11H12N2O2, charge 0, SMILES [NH3+][C@@H](CC1=CNC2=C1C=CC=C2)C(=O)[O-]
- Seryl-Tryptophanyl-Histidine (MNXM744883; biggM:sertrphis), C20H24N6O5, charge 0, SMILES N[C@H](CO)C(=O)N[C@@H](CC1=CNC2=C1C=CC=C2)C(=O)N[C@H](CC1=CNC=N1)C(=O)O
- H2O (WATER; mnx:WATER), H2O, charge 0, SMILES [H]O[H]

The same reaction in each source database:
- BiGG: L-Histidine + L-Serine + L-Tryptophan = 2 H2O H2O + Seryl-Tryptophanyl-Histidine
- VMH: 2 Water + Seryl-Tryptophanyl-Histidine => L-serine + L-histidine + L-tryptophan

Names: Metabolism (Formation/Degradation) of SerTrpHis

Source identifiers: BiGG SERTRPHISr, VMH SERTRPHISr
MetaNetX MNXR162661
